Caption: DFT calculated reaction pathway showing different proposed mechanisms for 1,1-disubsituted or E-alkene products. Red: initial markovnikov-selective radical addition, Black: initial markovnikov-selective H-transfer, and Gray: initial E-selective H-transfer pathways shown. All energies are relative to 0 kcal/mol. TS optimized structures are simplified for clarity. Full optimized TS structures are available in the Supporting Information. The experimental synthesis of an isolated Ni-alkenyl complex to utilize as a model for intermediate 2b is shown in the inset. a Outer sphere radical addition was determined to be barrierless in continuum solvent conditions (DFT Calculations in Supporting Information). DFT computed energies (kcal/mol) were carried out with the M06L functional, def2-TZVPP basis set for Ni, and def2-TZVP for all other atoms
Paper: Markovnikov-Selective Electrocatalytic Hydroalkylation Enabled by Metal-Ligand Cooperative Storage of H-Atom Equivalents. Maia E. Czaikowski, et al. ACS Catal. 2025 Jun 20;15(12). PMC12206373, F5
Pathway figure: DFT calculated reaction pathway showing different proposed mechanisms for 1,1-disubsituted or E-alkene products
